vernolate biosynthesis I

Organisms with evidence: Euphorbia lagascae, Vernonia, Crepis palaestina
Source: PlantCyc 17.0

Identifier: PWY-6014
Pathway class: Vernolate Biosynthesis
Expected taxonomic range: Viridiplantae
References: PMID 9572738, 8489257, 8267615

Summary:
Vernolic acid is an unusual fatty acid containing an epoxy bond. It was found in high concentration in seed oils of the Vernonia sp, Crepis palaestina as well as Euphorbia lagascae (from 60 up to 75%). Epoxy fatty acids are widely used as plastisizers. Divergent classes of enzymes have been reported to catalyze the synthesis of vernolic acid from linoleic acid. In developing seeds of Euphorbia lagascae, the epoxidation reaction can be catalyzed by a cytochrome P450 which acts on linoleic acid bound to phosphatidylcholine [PMID 8489257] as well as on free linoleic acids [PMID 8267615]. A peroxygenase was also reported in this plant to epoxidize free linoleic acid to vernolic acid [PMID 8267615]. In contrast, in Crepis palaestina, a fatty acid desaturase-like enzyme is involved [PMID 9572738].

Steps:
1. a [glycerolipid]-linoleate + 2 ferrocytochrome b5 + dioxygen + 2 H+ => a [glycerolipid]-vernolate + 2 ferricytochrome b5 + H2O (EC 1.14.18; RXN-9703)
   enzyme: linoleate epoxygenase (cytochrome P450) [Euphorbia lagascae], gene not recorded
   enzyme: delta12 linoleate epoxygenase [Crepis palaestina], encoded by Cpal2; evidence: PMID 9572738. Note: An epoxygenase activity converting linoleate to vernolate was detected in microsomes of Crepis palaestina. The epoxygenase does not appear like a cytochrome P450 enzyme. Its activity was not affected by CO or by antibodies to P450 reductase. A cDNA encoding the epoxygenase has been cloned from Crepis palaestina. When the cDNA was expressed in Arabidopsis seed, 15% vernolic acid was found in the seed oil.
   enzyme: linoleate epoxidase [Arabidopsis thaliana], encoded by AT5G04660; evidence: PMID 19120447. Note: The catalytic activity of CYP77A4 was demonstrated by incubating radiolabeled free fatty acids with microsomes from yeast expressing CYP77A4. CYP77A4 catalyzed epoxidation of oleate, linoleate and linolenate, but not saturated stearate. In addition, CYP77A4 also had fatty acid in-chain hydroxylase activity towards laureate and oleate. The enzyme activities were NADPH-dependent. It is noteworthy that CYP77A4 differs from CYP726A1, an enzyme identified in E. lagaseae. CYP726A1 was able to epoxidize linoleate incorporated into phosphatidylcholine, whereas CYP77A4 metabolizes free fatty acids.

Genes (2): Cpal2, AT5G04660
